Type: chemical
Organism: Homo sapiens

Targets:
- [this chemical] down-regulates the activity of DPP4 by chemical inhibition. PMID 20927248

Regulator: sitagliptin
Identifier: CHEBI:40237